Relations of Homo sapiens ATP5MJ in Comparative Toxicogenomics Database, through Pathway Commons
This database curates links between chemicals and genes. Its gene-to-gene pairs are inferred by rule, often only because both genes are linked to the same chemical, so the cited papers may not show a direct effect.

ATP5MJ has its state changed by AQP7 [PMID 11972053, 32406909]; AQP9 [PMID 11972053, 19341753, 32406909]; AS3MT [PMID 28537708, 32406909]; CTSL [PMID 23968587, 32406909]; GSTO1 [PMID 16930657, 32406909]; PNP [PMID 12928150, 19248796, 32406909]; SLCO1B1 [PMID 16479312, 32406909].
ATP5MJ is affected by Delta(9)-tetrahydrocannabinol [PMID 18454173]; arsenite(3-) [PMID 32406909]; benzo[a]pyrene [PMID 33278487]; bisphenol A [PMID 25047013, 29275510, 33221593, 33376534, 34186270, 38074096]; butan-1-ol [PMID 29432896]; cadmium atom [PMID 35301059]; cisplatin [PMID 27392435]; cyclosporin A [PMID 20106945, 25562108]; dicrotophos [PMID 28302478]; doxorubicin [PMID 29803840]; hydrogen peroxide [PMID 18951874]; isotretinoin [PMID 20436886]; methotrexate [PMID 17400583]; sodium arsenite [PMID 29319823, 34032870].
ATP5MJ is in a complex with G3BP1.